Decreased, Androgen and Progestin
Key event 1987, AOP-Wiki

Level of organisation: Cellular
Upstream events: Decreased, Gonadotropins
Downstream events: Decreased, Maturation Inducing Steroid Surge by Granulosa cells

Part of:
- Estrogen Receptor Alpha Agonism leads to Impaired Reproduction (AOP 445, as key event)